Organism: Staphylococcus epidermidis (strain ATCC 35984 / DSM 28319 / BCRC 17069 / CCUG 31568 / BM 3577 / RP62A)

Sub-pathway: 2-amino-4-hydroxy-6-hydroxymethyl-7,8-dihydropteridine diphosphate from 7,8-dihydroneopterin triphosphate
Step 3 of 4: Dihydroneopterin aldolase, gene folB (SERP0154), UniProt Q5HRN9, EC 4.1.2.25, 5.1.99.8
  7,8-dihydroneopterin = 6-hydroxymethyl-7,8-dihydropterin + glycolaldehyde [RHEA:10540]
  7,8-dihydroneopterin = 7,8-dihydromonapterin [RHEA:45328]

Sub-pathway: 7,8-dihydrofolate from 2-amino-4-hydroxy-6-hydroxymethyl-7,8-dihydropteridine diphosphate and 4-aminobenzoate
Step 1 of 2: Dihydropteroate synthase, gene folP (SERP0153), UniProt Q5HRP0, EC 2.5.1.15
  (7,8-dihydropterin-6-yl)methyl diphosphate + 4-aminobenzoate = 7,8-dihydropteroate + diphosphate [RHEA:19949]
  Cofactors: Mg(2+)
  Function: Catalyzes the condensation of para-aminobenzoate (pABA) with 6-hydroxymethyl-7,8-dihydropterin diphosphate (DHPt-PP) to form 7,8-dihydropteroate (H2Pte), the immediate precursor of folate derivatives.

Sub-pathway: 5,6,7,8-tetrahydrofolate from 7,8-dihydrofolate
Step 1 of 1: Dihydrofolate reductase, gene folA (SERP1002), UniProt Q5HPB1, EC 1.5.1.3
  (6S)-5,6,7,8-tetrahydrofolate + NADP(+) = 7,8-dihydrofolate + NADPH + H(+) [RHEA:15009]
  Function: Key enzyme in folate metabolism. Catalyzes an essential reaction for de novo glycine and purine synthesis, and for DNA precursor synthesis (By similarity).

Pathway: tetrahydrofolate biosynthesis (cofactor biosynthesis) in Staphylococcus epidermidis (strain ATCC 35984 / DSM 28319 / BCRC 17069 / CCUG 31568 / BM 3577 / RP62A).
